Glyceraldehyde-3-phosphate dehydrogenase (gene GAPDH, UniProt P04406, HMDBP00695, locus 12p13); also called GAPDH, Peptidyl-cysteine S-nitrosylase GAPDH

Organism: Homo sapiens
EC: 1.2.1.12, 2.6.99.-
Location: Cytoplasm; Cytoplasm; perinuclear region; Membrane
General function: Involved in glyceraldehyde-3-phosphate dehydrogenase activity
Specific function: Has both glyceraldehyde-3-phosphate dehydrogenase and nitrosylase activities, thereby playing a role in glycolysis and nuclear functions, respectively. Participates in nuclear events including transcription, RNA transport, DNA replication and apoptosis. Nuclear functions are probably due to the nitrosylase activity that mediates cysteine S-nitrosylation of nuclear target proteins such as SIRT1, HDAC2 and PRKDC. Modulates the organization and assembly of the cytoskeleton. Facilitates the CHP1-dependent microtubule and membrane associations through its ability to stimulate the binding of CHP1 to microtubules (By similarity). Glyceraldehyde-3-phosphate dehydrogenase is a key enzyme in glycolysis that catalyzes the first step of the pathway by converting D-glyceraldehyde 3-phosphate (G3P) into 3-phospho-D-glyceroyl phosphate. Component of the GAIT (gamma interferon-activated inhibitor of translation) complex which mediates interferon-gamma-induced transcript-selective translation inhibition in inflammation processes. Upon interferon-gamma treatment assembles into the GAIT complex which binds to stem loop-containing GAIT elements in the 3'-UTR of diverse inflammatory mRNAs (such as ceruplasmin) and suppresses their translation.
Domains: Gp_dh_C (PF02800), Gp_dh_N (PF00044)

Reactions:
reaction R01061 (experimental data)

Pathways:
Alzheimer disease (map05010); Fanconi-bickel syndrome (SMP00572); Fructose-1,6-diphosphatase deficiency (SMP00562); Glycerol Phosphate Shuttle (SMP00124); Glycogen Storage Disease Type 1A (GSD1A) or Von Gierke Disease (SMP00374); Glycogenosis, Type IA. Von gierke disease (SMP00581); Glycogenosis, Type IB (SMP00573); Glycogenosis, Type IC (SMP00574); Glycogenosis, Type VII. Tarui disease (SMP00531); glycolysis; Glycolysis / Gluconeogenesis (map00010); Glycolysis / Gluconeogenesis (map00010); Glycolysis / Gluconeogenesis (map00010); HIF-1 signaling pathway (map04066); Oxidative phosphorylation (map00190); Phosphoenolpyruvate carboxykinase deficiency 1 (PEPCK1) (SMP00560); Triosephosphate isomerase (SMP00563); Warburg Effect (SMP00654)

Associated metabolites:
NAD; NADH; NADP; NADPH; Phosphate; Glyceraldehyde 3-phosphate; Glyceric acid 1,3-biphosphate; Hydrogen Ion

Gene Ontology:
Biological process: small molecule metabolic process; gluconeogenesis; glycolysis; cellular response to interferon-gamma; microtubule cytoskeleton organization; protein stabilization; peptidyl-cysteine S-trans-nitrosylation; neuron apoptotic process; negative regulation of translation
Cellular component: ribonucleoprotein complex; microtubule cytoskeleton; perinuclear region of cytoplasm; nucleus; lipid particle; plasma membrane; extracellular vesicular exosome; cytosol
Function: oxidoreductase activity; binding; nucleotide binding; catalytic activity; oxidoreductase activity, acting on the aldehyde or oxo group of donors; oxidoreductase activity, acting on the aldehyde or oxo group of donors, nad or nadp as acceptor; nad or nadh binding; glyceraldehyde-3-phosphate dehydrogenase activity
Molecular function: microtubule binding; NAD binding; glyceraldehyde-3-phosphate dehydrogenase (NAD+) (phosphorylating) activity; peptidyl-cysteine S-nitrosylase activity; NADP binding
Process: monosaccharide metabolic process; metabolic process; oxidation reduction; glucose metabolic process; hexose metabolic process; small molecule metabolic process; alcohol metabolic process

References:
PMID 15489334, PMID 15592455, PMID 19608861, PMID 18669648, PMID 19690332, PMID 17081983, PMID 19413330, PMID 12665801, PMID 19534553, PMID 16815975, PMID 10944468, PMID 15628863, PMID 6096136, PMID 6096821, PMID 2987855, PMID 3664468, PMID 3027061, PMID 3170585, PMID 1924305, PMID 7030790, PMID 7498159, PMID 1193541, PMID 11724794, PMID 12829261, PMID 16501887, PMID 18183946, PMID 957435, PMID 16239728, PMID 16510976